D-Glc-beta-(1->4)-Glc-alpha-1-diphospho-ditrans,octacis-undecaprenol
KEGG compound C19856

Properties
  Formula: C67H112O17P2
  Exact mass: 1250.7375
  Mol weight: 1251.54

Reactions
  GDP-mannose + D-Glc-beta-(1->4)-Glc-alpha-1-diphospho-ditrans,octacis-undecaprenol <=> GDP + D-Man-alpha-(1->3)-D-Glc-beta-(1->4)-D-Glc-alpha-1-diphospho-ditrans,octacis-undecaprenol (R09733, EC 2.4.1.252)

Classification
  Lipids > PR  Prenol lipids > PR03 Polyprenols > PR0303 Bactoprenol diphosphates

Cross-references
  PubChem: 135626323
